Triamcinolone Acetonide
Ovis aries, Comparative Toxicogenomics Database, MeSH D014222

Triamcinolone Acetonide binds to protein:
- PGR (PMID 16507850)
